Caption: mTORC1 senses two different amino acid signaling cascades. (A) The Rag-dependent signaling pathway is stimulated by amino acids such as Ala, His, Ser, Met, Thr, Val, Leu, and Arg and converges on the Rag GTPases. Following activation, RagA or RagB is GTP bound and heterodimerizes with RagC or RagD. Rag GTPase heterodimer directly interacts with the Raptor subunit of the mTORC1 at the lysosome. Finally, Rheb activates the mTORC1. (B) The Rag-independent signaling pathway is stimulated by the addition of amino acids such as Gln and Asn. The small GTPase adenosine diphosphate ribosylation factor 1 (Arf1), vacuolar H+-ATPase (v-ATPase), and Rheb are necessary components of the Rag GTPase independent pathway. The cycling of Arf1 to a GTP-bound state through guanine nucleotide exchange factor (GEF) and GDP-bound state through GTPase activating protein (GAP) promotes mTORC1 activation and lysosomal localization. v-ATPase is present at the lysosome and required for amino acid signaling to mTORC1 for both pathways.
Paper: G-Protein Coupled Receptor Signaling and Mammalian Target of Rapamycin Complex 1 Regulation. Chase H. Melick, et al. Mol Pharmacol. 2022 Apr;101(4):181-190. PMC9092479, F2
Pathway figure: G-Protein Coupled Receptor Signaling and Mammalian Target of Rapamycin Complex 1 Regulation
